pathway: Chloroalkane and chloroalkene degradation

ModelSEED model template for fungi. Each reaction is followed by the functional roles that bring it into a model.

H2O + Dutch liquid <=> H+ + Cl- + 2-Chloroethanol (rxn03596; conditional)
H2O + Dichloromethane <=> Formaldehyde + 2 H+ + 2 Cl- (rxn00428; conditional)
H2O + trans-1,3-Dichloropropene <=> H+ + Cl- + trans-3-Chloro-2-propene-1-ol (rxn03668; conditional)
NAD + trans-3-Chloro-2-propene-1-ol <=> NADH + H+ + 3-Chloroallyl aldehyde (rxn14054; conditional)
  requires: alcohol dehydrogenase (EC 1.1.1.1)
H2O + cis-1,3-Dichloropropene <=> H+ + Cl- + cis-3-Chloro-2-propene-1-ol (rxn03669; conditional)
NAD + cis-3-Chloro-2-propene-1-ol <=> NADH + H+ + cis-3-Chloroallyl aldehyde (rxn14089; conditional)
  requires: alcohol dehydrogenase (EC 1.1.1.1)
H2O + trans-3-Chloroacrylic acid <=> H+ + Cl- + 3-Oxopropanoate (rxn06906; conditional)
H+ + 3-Oxopropanoate <=> CO2 + Acetaldehyde (rxn04782; conditional)
Acetaldehyde <=> H2O + Ethyne (rxn03681; conditional)
H2O + ATP + H+ + Ethyne + Reducedferredoxin <=> ADP + Phosphate + Ethylene + Oxidizedferredoxin (rxn06926; conditional)
NADH + O2 + H+ + Ethylene <=> H2O + NAD + Ethylene oxide (rxn03744; conditional)
NAD + CoA + Ethylene oxide <=> NADH + Acetyl-CoA + H+ (rxn03653; gapfilling)
H2O + cis-3-Chloroacrylic acid <=> H+ + Cl- + 3-Oxopropanoate (rxn06907; conditional)
Pyrroloquinoline-quinone + 2-Chloroethanol <=> PQQH2 + 2-Chloroethanal (rxn03597; conditional)
  requires: alcohol dehydrogenase (cytochrome c) (EC 1.1.2.8)
H2O + NAD + 2-Chloroethanal <=> NADH + 2 H+ + Chloroacetic acid (rxn03598; conditional)
H2O + Ethylene oxide <=> 1,2-Ethanediol (rxn04074; conditional)
  requires: soluble epoxide hydrolase (EC 3.3.2.10)